Sulfur metabolism in Ogataea polymorpha
Subsystem of hanpo-GEM, a genome-scale metabolic model of Ogataea polymorpha. It holds 15 reactions and 49 genes.

reaction | equation | compartment | EC | gene rule | PMID
r_0223: ATP adenylyltransferase | ADP + GTP + H+ => P1-(5'-adenosyl),P4-(5'-guanosyl) tetraphosphate + phosphate | cytoplasm | 2.7.7.5, 2.7.7.53 | Hanpo2_12974 | -
r_0224: ATP adenylyltransferase | GDP + GTP + H+ => P(1),P(4)-bis(5'-guanosyl) tetraphosphate + phosphate | cytoplasm | 2.7.7.5, 2.7.7.53 | Hanpo2_12974 | -
r_0311: cystathionine gamma-synthase | L-cysteine + O-acetyl-L-homoserine => acetate + H+ + L-cystathionine | cytoplasm | 2.5.1.48 | Hanpo2_15783 | 10821189
r_1025: sulfate adenylyltransferase | ATP + H+ + sulphate => 5'-adenylyl sulfate + diphosphate | cytoplasm | 2.7.7.4 | Hanpo2_16498 | 197388
r_0154: adenylyl-sulfate kinase | 5'-adenylyl sulfate + ATP => 3'-phospho-5'-adenylyl sulfate + ADP + H+ | cytoplasm | 2.7.1.25 | Hanpo2_25166 or OLD_rhto_RHTO0S_04e07514g | 1654509
r_0883: phosphoadenylyl-sulfate reductase (thioredoxin) | 3'-phospho-5'-adenylyl sulfate + TRX1 => adenosine 3',5'-bismonophosphate + 2 H+ + sulphite + TRX1 disulphide | cytoplasm | 1.8.4.8 | (OLD_sce_YGR209C and Hanpo2_16168) or (OLD_sce_YLR043C and Hanpo2_16168) | 2203779
r_0032: 3',5'-bisphosphate nucleotidase | adenosine 3',5'-bismonophosphate + H2O => AMP + phosphate | cytoplasm | 3.1.3.7 | Hanpo2_92522 | 7809627
r_1027: sulfite reductase (NADPH2) | 5 H+ + 3 NADPH + sulphite => 3 H2O + hydrogen sulfide + 3 NADP(+) | cytoplasm | 1.8.1.2 | Hanpo2_99248 and Hanpo2_86546 | -
r_1026: sulfate adenylyltransferase (ADP) | ADP + H+ + sulphate => 5'-adenylyl sulfate + phosphate | cytoplasm | 2.7.7.5, 2.7.7.53 | Hanpo2_12974 | 2556364
r_0001: (R)-lactate:ferricytochrome-c 2-oxidoreductase | (R)-lactate [cytoplasm] + 2 ferricytochrome c [mitochondrion] => 2 ferrocytochrome c [mitochondrion] + pyruvate [cytoplasm] | several | 1.1.2.4, 1.1.99.- | ((Hanpo2_77628 or Hanpo2_91005) and OLD_sce_YEL039C) or ((Hanpo2_77628 or Hanpo2_91005) and OLD_sce_YJR048W) or (OLD_sce_YEL039C and Hanpo2_96740) or (Hanpo2_96740 and OLD_sce_YJR048W) | -
r_0437: ferrocytochrome-c:hydrogen-peroxide oxidoreductase | 2 ferrocytochrome c + hydrogen peroxide => 2 ferricytochrome c + 2 H2O | mitochondrion | 1.11.1.5 | (OLD_sce_YEL039C and (Hanpo2_16567 or Hanpo2_50044)) or (OLD_sce_YJR048W and (Hanpo2_16567 or Hanpo2_50044)) | -
r_0002: (R)-lactate:ferricytochrome-c 2-oxidoreductase | (R)-lactate + 2 ferricytochrome c => 2 ferrocytochrome c + pyruvate | mitochondrion | 1.1.2.4, 1.1.99.- | (Hanpo2_96740 and OLD_sce_YEL039C) or (Hanpo2_96740 and OLD_sce_YJR048W) | -
r_0438: ferrocytochrome-c:oxygen oxidoreductase | ferrocytochrome c [mitochondrion] + 1.266 H+ [mitochondrion] + 0.25 oxygen [mitochondrion] => ferricytochrome c [mitochondrion] + 0.633 H+ [cytoplasm] + 0.5 H2O [mitochondrion] | several | 1.9.3.1 | (OLD_sce_Q0045 and OLD_sce_Q0250 and OLD_sce_Q0275 and OLD_sce_YDL067C and OLD_sce_YEL039C and Hanpo2_15583 and OLD_sce_YGL191W and OLD_sce_YHR051W and Hanpo2_25578 and OLD_sce_YLR038C and OLD_sce_YLR395C and OLD_sce_YMR256C) or (OLD_sce_Q0045 and OLD_sce_Q0250 and OLD_sce_Q0275 and OLD_sce_YDL067C and OLD_sce_YEL039C and Hanpo2_15583 and OLD_sce_YGL191W and OLD_sce_YHR051W and OLD_sce_YLR038C and OLD_sce_YLR395C and OLD_sce_YMR256C and OLD_sce_YNL052W) or (OLD_sce_Q0045 and OLD_sce_Q0250 and OLD_sce_Q0275 and OLD_sce_YDL067C and Hanpo2_15583 and OLD_sce_YGL191W and OLD_sce_YHR051W and Hanpo2_25578 and OLD_sce_YJR048W and OLD_sce_YLR038C and OLD_sce_YLR395C and OLD_sce_YMR256C) or (OLD_sce_Q0045 and OLD_sce_Q0250 and OLD_sce_Q0275 and OLD_sce_YDL067C and Hanpo2_15583 and OLD_sce_YGL191W and OLD_sce_YHR051W and OLD_sce_YJR048W and OLD_sce_YLR038C and OLD_sce_YLR395C and OLD_sce_YMR256C and OLD_sce_YNL052W) or (OLD_sce_Q0045 and OLD_sce_Q0250 and OLD_sce_Q0275 and OLD_sce_YDL067C and OLD_sce_YHR116W and OLD_sce_YDR231C and Hanpo2_74601 and OLD_sce_YJL003W and Hanpo2_23094 and OLD_sce_YLL018C-A) | 21964735
r_0004: (S)-lactate:ferricytochrome-c 2-oxidoreductase | (S)-lactate [cytoplasm] + 2 ferricytochrome c [mitochondrion] => 2 ferrocytochrome c [mitochondrion] + pyruvate [cytoplasm] | several | 1.1.2.3 | (OLD_sce_YEL039C and (Hanpo2_17558 or Hanpo2_41554 or Hanpo2_98927)) or (OLD_sce_YJR048W and (Hanpo2_17558 or Hanpo2_41554 or Hanpo2_98927)) | -
r_0439: ubiquinol:ferricytochrome c reductase | 2 ferricytochrome c [mitochondrion] + 1.266 H+ [mitochondrion] + ubiquinol-6 [mitochondrion] => 2 ferrocytochrome c [mitochondrion] + 2.532 H+ [cytoplasm] + ubiquinone-6 [mitochondrion] | several | 1.10.2.2 | (OLD_sce_Q0105 and Hanpo2_94211 and OLD_sce_YDR529C and Hanpo2_15283 and OLD_sce_YEL039C and OLD_sce_YFR033C and OLD_sce_YGR183C and OLD_sce_YHR001W-A and OLD_sce_YJL166W and Hanpo2_97108 and Hanpo2_16280) or (OLD_sce_Q0105 and Hanpo2_94211 and OLD_sce_YDR529C and Hanpo2_15283 and OLD_sce_YFR033C and OLD_sce_YGR183C and OLD_sce_YHR001W-A and OLD_sce_YJL166W and OLD_sce_YJR048W and Hanpo2_97108 and Hanpo2_16280) | -